MNXR143508: 4-Hydroxy-L-proline:NADP+ oxidoreductase

Reaction: 4-oxo-L-proline + H(+) + NADPH = NADP(+) + trans-4-hydroxy-L-proline
Mass and charge balanced.
EC numbers: 1.1.1.104 (4-oxoproline reductase)

The same reaction in each source database:
- ModelSEED rxn02357 (4-Hydroxy-L-proline:NADP+ oxidoreductase; R03292): NADP + trans-4-Hydroxy-L-proline = NADPH + H+ + 4-Oxoproline
